Organism: Pseudomonas aeruginosa PAO1
Location: Cytoplasmic Membrane

Protein: hypothetical protein of bacteriophage Pf1 (PA0722)